Pik3ca, phosphatidylinositol 3-kinase, catalytic, alpha polypeptide (Mus musculus)
============================================================

Lipid-related gene in the LIPID MAPS Proteome Database (LMP001328). Gene ID 18706. UniProt P42337.

Synonyms: 6330412C24Rik; caPI3K; p110; p110alpha
Alternate names: phosphatidylinositol 4,5-bisphosphate 3-kinase catalytic subunit alpha isoform; PI3Kalpha; PI3K-alpha; PI3-kinase subunit alpha; ptdIns-3-kinase subunit alpha; ptdIns-3-kinase subunit p110-alpha; serine/threonine protein kinase PIK3CA; phosphoinositide-3-kinase catalytic alpha polypeptide; phosphatidylinositol 4,5-bisphosphate 3-kinase 110 kDa catalytic subunit alpha; phosphatidylinositol-4,5-bisphosphate 3-kinase 110 kDa catalytic subunit alpha; phosphatidylinositol-4,5-bisphosphate 3-kinase catalytic subunit alpha isoform
Map Location: 3 B 3 15.7 cM
EC Number: 2.7.1.153
Catalytic Activity: ATP + 1-phosphatidyl-1D-myo-inositol 4,5- bisphosphate = ADP + 1-phosphatidyl-1D-myo-inositol 3,4,5- trisphosphate.
Catalytic Activity: ATP + a protein = ADP + a phosphoprotein.
Disruption Phenotype: Lethal. Embryonic fibroblasts cells are resistant to oncogenic transformation induced by oncogenic receptor tyrosine kinases (RTKs), are unable to differentiate into adipocytes and deficient in cellular signaling in response to various growth factors. Defective responsiveness to insulin led to reduced somatic growth, hyperinsulinemia, glucose intolerance, hyperphagia and increased adiposity. {ECO:0000269 PubMed:16625210, ECO:0000269 PubMed:17060635, ECO:0000269 PubMed:17540175, ECO:0000269 PubMed:18449193}.
Function: Phosphoinositide-3-kinase (PI3K) that phosphorylates PtdIns (Phosphatidylinositol), PtdIns4P (Phosphatidylinositol 4- phosphate) and PtdIns(4,5)P2 (Phosphatidylinositol 4,5- bisphosphate) to generate phosphatidylinositol 3,4,5-trisphosphate (PIP3). PIP3 plays a key role by recruiting PH domain-containing proteins to the membrane, including AKT1 and PDPK1, activating signaling cascades involved in cell growth, survival, proliferation, motility and morphology. Participates in cellular signaling in response to various growth factors. Involved in the activation of AKT1 upon stimulation by receptor tyrosine kinases ligands such as EGF, insulin, IGF1, VEGFA and PDGF. Involved in signaling via insulin-receptor substrate (IRS) proteins. Essential in endothelial cell migration during vascular development through VEGFA signaling, possibly by regulating RhoA activity. Required for lymphatic vasculature development, possibly by binding to RAS and by activation by EGF and FGF2, but not by PDGF. Regulates invadopodia formation in breast cancer cells through the PDPK1- AKT1 pathway. Participates in cardiomyogenesis in embryonic stem cells through a AKT1 pathway. Participates in vasculogenesis in embryonic stem cells through PDK1 and protein kinase C pathway. Has also serine-protein kinase activity: phosphorylates PIK3R1 (p85alpha regulatory subunit), EIF4EBP1 and HRAS. {ECO:0000269 PubMed:16625210, ECO:0000269 PubMed:16647110, ECO:0000269 PubMed:17060635, ECO:0000269 PubMed:17540175, ECO:0000269 PubMed:18449193, ECO:0000269 PubMed:21540297}.
Similarity: Belongs to the PI3/PI4-kinase family. {ECO:0000255 PROSITE-ProRule:PRU00877, ECO:0000255 PROSITE- ProRule:PRU00879, ECO:0000255 PROSITE-ProRule:PRU00880}.
Similarity: Contains 1 C2 PI3K-type domain. {ECO:0000255 PROSITE- ProRule:PRU00880}.
Similarity: Contains 1 PI3K-ABD domain. {ECO:0000255 PROSITE- ProRule:PRU00877}.
Similarity: Contains 1 PI3K/PI4K domain. {ECO:0000255 PROSITE- ProRule:PRU00269}.
Similarity: Contains 1 PI3K-RBD domain. {ECO:0000255 PROSITE- ProRule:PRU00879}.
Similarity: Contains 1 PIK helical domain. {ECO:0000255 PROSITE- ProRule:PRU00878}.
Subunit: Heterodimer of a catalytic subunit PIK3CA and a p85 regulatory subunit (PIK3R1, PIK3R2 or PIK3R3). Interacts with IRS1 in nuclear extracts. Interacts with RUFY3. Interacts with RASD2. Interacts with APPL1. Interacts with HRAS and KRAS. Interaction with HRAS/KRAS is required for PI3K pathway signaling and cell proliferation stimulated by EGF and FGF2. {ECO:0000250}.
KEGG pathways: AMPK signaling pathway; cAMP signaling pathway; cGMP-PKG signaling pathway; Signaling pathways regulating pluripotency of stem cells
GO function: 1-phosphatidylinositol-3-kinase activity (IDA); 1-phosphatidylinositol-4-phosphate 3-kinase activity (IBA); ATP binding (IEA); insulin receptor substrate binding (IPI); phosphatidylinositol-4,5-bisphosphate 3-kinase activity (IBA); protein kinase activator activity (IDA); protein serine/threonine kinase activity (IEA)
GO process: angiogenesis (IEA); glucose metabolic process (IMP); hypomethylation of CpG island (IDA); negative regulation of anoikis (IEA); negative regulation of fibroblast apoptotic process (IDA); negative regulation of neuron apoptotic process (IMP); phosphatidylinositol-3-phosphate biosynthetic process (IDA); phosphatidylinositol-mediated signaling (IEA); positive regulation of peptidyl-serine phosphorylation (IDA); positive regulation of protein kinase activity (IDA); protein kinase B signaling (IMP); protein phosphorylation (IDA); regulation of genetic imprinting (IDA); regulation of multicellular organism growth (IMP)
GO component: lamellipodium (IDA); phosphatidylinositol 3-kinase complex (IPI); phosphatidylinositol 3-kinase complex, class IA (IEA); plasma membrane (IBA)
Domains: Armadillo-type fold; C2 domain; Phosphatidylinositol 3-/4-kinase, catalytic domain; Phosphatidylinositol 3-kinase Ras-binding (PI3K RBD) domain; Phosphatidylinositol 3-kinase adaptor-binding (PI3K ABD) domain; Phosphatidylinositol 3-kinase, C2 domain; Phosphatidylinositol 3/4-kinase, conserved site; Phosphatidylinositol Kinase; Phosphoinositide 3-kinase, accessory (PIK) domain; Protein kinase-like domain; Ubiquitin-related domain